Reaction: S-adenosyl-L-methionine:adenine in mRNA methyltransferase
KEGG reaction R12011

Equation:
S-Adenosyl-L-methionine + Adenine in mRNA <=> S-Adenosyl-L-homocysteine + N6-Methyladenine in mRNA

Compounds:
  S-Adenosyl-L-methionine (C00019, C15H22N6O5S)
  S-Adenosyl-L-homocysteine (C00021, C14H20N6O5S)
  Adenine in mRNA (C21844, C10H14N5O7P(C5H8O6PR)n(C5H8O6PR)n)
  N6-Methyladenine in mRNA (C21845, C11H16N5O7P(C5H8O6PR)n(C5H8O6PR)n)

Substrate-product pairs:
  S-Adenosyl-L-methionine / S-Adenosyl-L-homocysteine (RC00003)
  Adenine in mRNA / N6-Methyladenine in mRNA (RC00335)

Enzymes:
  mRNA m6A methyltransferase (EC 2.1.1.348)

Orthologs:
  mRNA m6A methyltransferase catalytic subunit (METTL3, K05925): human METTL3; budding yeast IME4; Arabidopsis MTA

Cross-references:
  RHEA: 55587
